A, Downstream DELLA targets negatively regulated through confirmed protein-protein interactions with DELLA
Gibberellin Signaling: A Theme and Variations on DELLA Repression. Amber L. Hauvermale, et al. Plant Physiol. 2012 Sep;160(1):83-92. PMC3440232, F3

A, Downstream DELLA targets negatively regulated through confirmed protein-protein interactions with DELLA. B, Suggested model for DELLA modulation of PIF activity in response to light and the clock. In the night, GA and GID1 levels are highest, thus repressing DELLA’s ability to negatively regulate PIF. PIF mRNA levels rise during the night, leading to rapid hypocotyl growth before morning. At dawn, a drop in GID1 levels results in DELLA stabilization and repression of PIF, leading to greening and slower growth. In the day, red light actives Pfr, which phosphorylates PIF, leading to PIF destruction via the ubiquitin-proteasome pathway. Lack of PIF blocks hypocotyl growth.

Text mining of the figure suggests these Homo sapiens genes: PIF1, TNFSF14, DCD
